Pathway figure: Proposed model for B cell responses in secondary lymphoid organs during DENV infection
Paper: Lower IgG somatic hypermutation rates during acute dengue virus infection is compatible with a germinal center-independent B cell response. Elizabeth Ernestina Godoy-Lozano, et al. Genome Med. 2016;8:23. PMC4766701, F9
Automatic matches of the figure's words to Homo sapiens gene names (unchecked): CNR1, TLR2, TLR3, TLR1, TLR7, TLR8, CD4, TLR6, TLR5, TLR10, TLR9, TLR4

Caption: Proposed model for B cell responses in secondary lymphoid organs during DENV infection. DENV recognition by naïve B cells and during early primary infection occurs in extra-follicular regions and induces a rapid differentiation to Ig-switched antibody-secreting cells (ASCs) secreting unmutated poly/cross-reactive IgG. This pathway may be initiated by DENV low-affinity interactions with B cells using an “innate” IGHV segment such as IGHV1-69 [] that promotes receptor-mediated endocytosis and TLR7 recognition. Both signals promote T-independent activation and class switch recombination (CSR). Later, the classical germinal center T-dependent response develops, peaking 1–2 weeks after symptoms onset. A secondary infection with a different serotype triggers the same “natural” B cell response derived from naïve B cells that temporally overlaps with a more rapid secondary T-dependent B cell response
